N1a-N2b:*-C0:R-R
KEGG reaction class RC03623 (atom-type changes at the reaction centre, the different atoms and the matched atoms)

[Substrate-product pairs]
- Amine / Isothiocyanate

[Reactions]
- Isothiocyanate + H2O <=> Amine + Carbonyl sulfide (R13781)

[Pathways]
- Glucosinolate metabolism (rn00966)

[Orthologs]
- isothiocyanate hydrolase (K29249)
